Clonidine Predicted Metabolism Pathway new (PW176010)

Organism: Homo sapiens
Category: Metabolic

Description:
Metabolites of Clonidine are predicted with biotransformer.

Proteins:
Cytochrome P450 3A4 (CYP3A4, P08684)

Compounds and other labels in the diagram:
Clonidine; Liver

References:
PMID 35536252